# 3'-Keto-3'-deoxy-ATP
KEGG compound C07024

Properties
  Formula: C10H14N5O13P3
  Exact mass: 504.9801
  Mol weight: 505.17

Reactions
  ATP + NAD+ <=> 3'-Keto-3'-deoxy-ATP + NADH + H+ (R05668, EC 1.-.-.-)
  3'-Keto-3'-deoxy-ATP <=> 3'-Keto-3'-deoxy-AMP + Diphosphate (R05669, EC 3.-.-.-)

Pathways
  Biosynthesis of various antibiotics (map00998)
  Metabolic pathways (map01100)
  Biosynthesis of secondary metabolites (map01110)

Modules
  Puromycin biosynthesis, ATP => puromycin (M00889)

Cross-references
  PubChem: 9236
  ChEBI: 27782
  J-GLOBAL: J1.012.248A
